Source: MetaCyc pathway diagram

Processes:
1. acetate + ATP <=> ADP + acetyl phosphate
   catalysed by: acetate kinase; AckA; 129982 [chloroplast]; AckA (needs or is activated by Mn2+) (inhibited by p-hydroxymercuribenzoate, Hg2+); EutQ; EutP; PurT; AckA (needs or is activated by Mg2+) (inhibited by p-chloromercuribenzoate); Ack (needs or is activated by Mg2+) (inhibited by diethylpyrocarbonate, phenylglyoxal); acetate kinase (needs or is activated by Mg2+)
2. coenzyme A + acetyl phosphate <=> phosphate + acetyl-CoA
   catalysed by: Pta [plasma membrane] (needs or is activated by K+ [plasma membrane]) (inhibited by phosphate [plasma membrane], sulfate [plasma membrane], arsenate [plasma membrane], Na+ [plasma membrane]); phosphotransacetylase; phosphate acetyltransferase; Pta; Pta (needs or is activated by K+, ammonium) (inhibited by Na+); Cre09.g396650.t1.1 [chloroplast]; EutD (needs or is activated by pyruvate); Pta (needs or is activated by Mg2+, ammonium chloride) (inhibited by ammonium sulfate); PduL; Pta (needs or is activated by phosphoenolpyruvate, pyruvate) (inhibited by NADH, ADP, ATP, NADPH, pyruvate, phosphoenolpyruvate)
3. CO2 + 2 a reduced ferredoxin [iron-sulfur] cluster + acetyl-CoA + H+ <=> pyruvate + 2 an oxidized ferredoxin [iron-sulfur] cluster + coenzyme A
   catalysed by: pyruvate synthase (PorD, PorB, PorA, PorC); pyruvate decarboxylase / pyruvate ferredoxin oxidoreductase (PorG, PorB, PorD, PorA); pyruvate:ferredoxin oxidoreductase (PorA, PorB, PorD, PorC) (needs or is activated by thiamine diphosphate, a [2Fe-2S] iron-sulfur cluster, a [4Fe-4S] iron-sulfur cluster) (inhibited by nitrite); pyruvate synthase (PorA, PorC, PorD, PorB); pyruvate-ferredoxin oxidoreductase; PfoA (needs or is activated by thiamine diphosphate) (inhibited by coenzyme A); Cre11.g473950.t1.1; pyruvate:ferredoxin oxidoreductase (PorD, PorG, PorB, PorA, PorE); PfoA (needs or is activated by thiamine diphosphate, a [4Fe-4S] iron-sulfur cluster) (inhibited by acetyl-CoA); pyruvate synthase; pyruvate:ferredoxin oxidoreductase (α subunit, β subunit) (needs or is activated by thiamine diphosphate, a [4Fe-4S] iron-sulfur cluster) (inhibited by coenzyme A); pyruvate:ferredoxin oxidoreductase; OFOR (2-oxoacid:ferredoxin oxidoreductase β subunit, 2-oxoacid:ferredoxin oxidoreductase α subunit)
4. pyruvate + NADH + H+ <=> NAD+ + (S)-lactate
   catalysed by: Ldh (needs or is activated by β-D-fructose 1,6-bisphosphate) (inhibited by oxamate); L-lactate dehydrogenase (needs or is activated by β-D-fructose 1,6-bisphosphate); L-lactate dehydrogenase (needs or is activated by 3-phospho-D-glycerate, glycerol 2-phosphate) (inhibited by NAD+, GTP, oxalate, ADP, UTP, phosphoenolpyruvate, ATP); Ldh (needs or is activated by β-D-fructose 1,6-bisphosphate) (inhibited by Zn2+, Co2+, Cd2+, Mn2+); Ldh (needs or is activated by NAD+, β-D-fructose 1,6-bisphosphate) (inhibited by DHAP, ATP, D-gluconate 6-phosphate, ADP); lactate dehydrogenase / imidazole-lactate dehydrogenase; Ldh

Pathway name: pyruvate fermentation to acetate and lactate II

Identifier: PWY-5100
